Pathway figure: Summary scheme represents the possible pathways of drug sensitive and drug resistance to cordycepin in MA‐10 mouse Leydig tumor cells
Paper: Cordycepin‐induced unfolded protein response‐dependent cell death, and AKT/MAPK‐mediated drug resistance in mouse testicular tumor cells. Ming‐Min Chang, et al. Cancer Med. 2019 Jul;8(8):3949-3964. PMC6639181, F9
Candidate Homo sapiens genes, from OCR of the figure and alias matching: ATF6, MTOR, EIF2A, XBP1, ATF4, CDK4, ATF3

Caption: Summary scheme represents the possible pathways of drug sensitive and drug resistance to cordycepin in MA‐10 mouse Leydig tumor cells. Cordycepin reduced the activation of FoxO/P15/P27 signaling pathways and induced the PERK‐eIF2α (apoptotic) axis and the IRE1‐XBP1 (adaptive) UPR pathway. Additionally, activation of AKT and MAPK pathways could possibly result in drug resistance to cordycepin in MA‐10 cells
